Complex: ADRA2A-ADRB1 complex
Species: Homo sapiens
Database: CORUM
Description: Agonist stimulation of alpha2A-adrenergic receptor (AR) was found to induce substantial internalization of coexpressed beta1-AR. beta1-AR/alpha2A-AR heterodimerization was found to be markedly enhanced by a beta1-AR point mutation (N15A) that blocks N-linked glycosylation of the beta1-AR as well as by point mutations (N10A/N14A) that block N-linked glycosylation of the alpha2A-AR (PMID: 12529373).
Functions: G protein-coupled receptor signaling pathway; regulation of blood pressure; adrenergic receptor signaling pathway
Drugs: A proportion of the beta1-adrenergic receptor (AR) in the cells assembled with alpha2A-AR to form heterodimers that exhibited unaltered affinity for some ligands (such as DHA and propranolol), substantially reduced affinity for other ligands (such as metoprolol, labetalol, bisoprolol, isoproterenol and dobutamine), and slightly increased affinity for yet other ligands (such as the endogenous agonist norepinephrine). Therapeutic drugs acting on alpha2-ARs (such as clonidine) and beta1-ARs (such as propranolol and metoprolol) are commonly utilized in the treatment of hypertension and are known to exhibit significant clinical interactions. The heterodimerization of alpha2A-AR and beta1-AR may help to provide new insights into both physiological cross-talk between alpha2 - and beta-ARs and clinical interactions between therapeutic drugs acting on these receptor subtypes (PMID: 12529373).
Cell line: HEK-293 cells
Purification: coimmunoprecipitation
Reference: PMID 12529373

Subunits (2):
- ADRA2A (adrenoceptor alpha 2A): Alpha-2A adrenergic receptor
- ADRB1 (adrenoceptor beta 1): Beta-1 adrenergic receptor
